Pathway figure: Roc pathway of utilization of arginine-related amino acids and proline
Paper: Modulation of Activity of Bacillus subtilis Regulatory Proteins GltC and TnrA by Glutamate Dehydrogenase. Boris R. Belitsky, et al. J Bacteriol. 2004 Jun;186(11):3399-3407. PMC415766, F2

Caption: Roc pathway of utilization of arginine-related amino acids and proline. The enzymes in this figure are indicated by the name of the corresponding gene, as follows: UreABC, urease; RocF, arginase; RocD, ornithine aminotransferase; RocA and YcgN, Δ1-pyrroline-5-carboxylate dehydrogenases; RocG, glutamate dehydrogenase; RocB, citrullinase(?); YcgM and YusM, proline oxidases (proline dehydrogenases).
